A lipid-related gene of Arabidopsis thaliana (LIPID MAPS Proteome Database).

EC Number: 1.11.2.3
Catalytic Activity: RH + ROOH = ROH + ROH.
Cofactor: Name=Ca(2+); Xref=ChEBI:CHEBI:29108; Evidence={ECO:0000250};
Cofactor: Name=heme b; Xref=ChEBI:CHEBI:60344; Evidence={ECO:0000250}; Note=Binds 1 heme b (iron(II)-protoporphyrin IX) group. {ECO:0000250};
Function: Calcium-binding peroxygenase involved in the degradation of storage lipid in oil bodies. May be involved in the interaction between oil bodies and vacuoles during seed germination (By similarity). {ECO:0000250}.
Induction: Not regulated by abscisic acid, desiccation and osmotic stress. {ECO:0000269 PubMed:11197322, ECO:0000269 PubMed:19467604}.
Similarity: Belongs to the caleosin family. {ECO:0000305}.
Similarity: Contains 1 EF-hand domain. {ECO:0000305}.
Subcellular Location: Lipid droplet. Microsome membrane {ECO:0000250}.
Subunit: Homodimer. {ECO:0000250}.
Tissue Specificity: Expressed in roots, leaves, shoots and flowers. {ECO:0000269 PubMed:11197322, ECO:0000269 PubMed:19467604}.
GO function: metal ion binding (IEA); plant seed peroxidase activity (IEA)
GO component: endoplasmic reticulum (IEA); lipid particle (IEA); membrane (IEA)
Domains: Caleosin

The entry described above is AT1G70680, Caleosin-related family protein (Arabidopsis thaliana).